A KEGG ortholog group

[Pathways]
  Phosphotransferase system (PTS) (map02060)

[Functional classification]
  KEGG Orthology (KO) > Brite Hierarchies > Protein families: signaling and cellular processes > Transporters
  Enzymes > 2. Transferases > 2.7  Transferring phosphorus-containing groups > 2.7.3  Phosphotransferases with a nitrogenous group as acceptor > 2.7.3.9  phosphoenolpyruvate---protein phosphotransferase
  Transporters > Phosphotransferase system (PTS) > Enzyme I and HPr > Enzyme I

Name of this ortholog: phosphotransferase system, enzyme I, PtsP
KEGG ortholog K08484
Symbol: ptsP
EC: 2.7.3.9

[Genes in model organisms]
  Escherichia coli K-12 MG1655: ptsP
  Pseudomonas aeruginosa PAO1: ptsP

[Cross-references]
  COG: COG3605
  GO: 0008965

[References]
  Rabus R et al. Enzyme I(Ntr) from Escherichia coli. A novel enzyme of the phosphoenolpyruvate-dependent phosphotransferase system exhibiting strict specificity for its phosphoryl acceptor, NPr. J Biol Chem 274:26185-91 (1999) doi:10.1074/jbc.274.37.26185
